Reaction: a 3'-end 2'-deoxyribonucleotide-3'-diphospho-5'-guanosine-DNA (MNXM1090618) + H2O (WATER) = a 3'-end 2'-deoxyribonucleotide 3'-phosphate-DNA (MNXM1090619) + GMP (MNXM1101285)
Not balanced or not checked.

The same reaction in each source database:
- Rhea: a 3'-end 2'-deoxyribonucleotide-3'-diphospho-5'-guanosine-DNA + H2O = a 3'-end 2'-deoxyribonucleotide 3'-phosphate-DNA + GMP + 2 H(+)

Names: DNA-3'-diphospho-5'-guanosine diphosphatase
EC numbers: 3.6.1.72 (DNA-3'-diphospho-5'-guanosine diphosphatase)
Source identifiers: Rhea 52140
MetaNetX MNXR169812
